Reaction: 3'-Phosphoadenylyl sulfate + D-Galactosylceramide <-> Adenosine 3',5'-bisphosphate + Sulfatide (SABIO-RK)
Pathways: Metabolic pathways; Sphingolipid metabolism
KEGG Reaction: R04017